RHEA:40239: dodecanedioate + ATP + CoA = dodecanedioyl-CoA + AMP + diphosphate

Left side:
- dodecanedioate [dodecanedioate(2−)]: CHEBI:76273; formula C12H20O4, charge -2; SMILES O=C([O-])CCCCCCCCCCC(=O)[O-]
- ATP [ATP(4−)]: CHEBI:30616; formula C10H12N5O13P3, charge -4; SMILES Nc1ncnc2c1ncn2[C@@H]1O[C@H](COP(=O)([O-])OP(=O)([O-])OP(=O)([O-])[O-])[C@@H](O)[C@H]1O
- CoA [coenzyme A(4−)]: CHEBI:57287; formula C21H32N7O16P3S, charge -4; SMILES CC(C)(COP(=O)([O-])OP(=O)([O-])OC[C@H]1O[C@@H](n2cnc3c(N)ncnc32)[C@H](O)[C@@H]1OP(=O)([O-])[O-])[C@@H](O)C(=O)NCCC(=O)NCCS
Right side:
- dodecanedioyl-CoA [dodecanedioyl-CoA(5−)]: CHEBI:76315; formula C33H51N7O19P3S, charge -5; SMILES CC(C)(COP(=O)([O-])OP(=O)([O-])OC[C@H]1O[C@@H](n2cnc3c(N)ncnc32)[C@H](O)[C@@H]1OP(=O)([O-])[O-])[C@@H](O)C(=O)NCCC(=O)NCCSC(=O)CCCCCCCCCCC(=O)[O-]
- AMP [adenosine 5'-monophosphate(2−)]: CHEBI:456215; formula C10H12N5O7P, charge -2; SMILES Nc1ncnc2c1ncn2[C@@H]1O[C@H](COP(=O)([O-])[O-])[C@@H](O)[C@H]1O
- diphosphate [diphosphate(3−)]: CHEBI:33019; formula HO7P2, charge -3; SMILES O=P([O-])([O-])OP(=O)([O-])O
Reaction SMILES (left to right): O=C([O-])CCCCCCCCCCC(=O)[O-].NC1=NC=NC2=C1N=CN2[C@@H]1O[C@H](COP(=O)([O-])OP(=O)([O-])OP(=O)([O-])[O-])[C@@H](O)[C@H]1O.CC(C)(COP(=O)([O-])OP(=O)([O-])OC[C@H]1O[C@@H](N2C=NC3=C2N=CN=C3N)[C@H](O)[C@@H]1OP(=O)([O-])[O-])[C@@H](O)C(=O)NCCC(=O)NCCS>>CC(C)(COP(=O)([O-])OP(=O)([O-])OC[C@H]1O[C@@H](N2C=NC3=C2N=CN=C3N)[C@H](O)[C@@H]1OP(=O)([O-])[O-])[C@@H](O)C(=O)NCCC(=O)NCCSC(=O)CCCCCCCCCCC(=O)[O-].NC1=NC=NC2=C1N=CN2[C@@H]1O[C@H](COP(=O)([O-])[O-])[C@@H](O)[C@H]1O.O=P([O-])([O-])OP(=O)([O-])O
Status: approved, chemically balanced.
Gene Ontology function: GO:0047851 dicarboxylate-CoA ligase activity
Specific form of: a dicarboxylate + ATP + CoA = omega-dicarboxyl-CoA + AMP + diphosphate (RHEA:14289)

Literature: PMID:4062873, PMID:3203687
